A KEGG ortholog group

[Reactions catalysed]
* (25R)-3alpha,7alpha,12alpha-Trihydroxy-5beta-cholestan-26-oyl-CoA <=> (25S)-3alpha,7alpha,12alpha-Trihydroxy-5beta-cholestan-26-oyl-CoA (R08734)
* (25R)-3alpha,7alpha-Dihydroxy-5beta-cholestanoyl-CoA <=> (25S)-3alpha,7alpha-Dihydroxy-5beta-cholestanoyl-CoA (R08739)
* (25R)-3-Oxocholest-4-en-26-oyl-CoA <=> (25S)-3-Oxocholest-4-en-26-oyl-CoA (R13462)

[Pathways]
* Primary bile acid biosynthesis (map00120)
* Steroid degradation (map00984)
* Metabolic pathways (map01100)
* Microbial metabolism in diverse environments (map01120)
* Peroxisome (map04146)

[Modules]
* Bile acid biosynthesis, cholesterol => cholate/chenodeoxycholate (M00104)

[Diseases]
* Peroxisomal beta-oxidation enzyme deficiency (H00407)
* Congenital bile acid synthesis defect (H00628)
* Alpha-methylacyl-CoA racemase deficiency (H02099)

[Functional classification]
* Enzymes > 5. Isomerases > 5.1  Racemases and epimerases > 5.1.99  Acting on other compounds > 5.1.99.4  this ortholog

This ortholog is alpha-methylacyl-CoA racemase.
KEGG ortholog K01796
Symbol: AMACR, mcr
EC: 5.1.99.4

[Genes in model organisms]
* Homo sapiens (human): AMACR
* Mus musculus (house mouse): Amacr
* Drosophila melanogaster (fruit fly): Amacr
* Caenorhabditis elegans (nematode): C24A3.4, ZK892.4
* Rattus norvegicus (rat): Amacr
* Danio rerio (zebrafish): amacr
* Mycobacterium tuberculosis H37Rv: far, mcr
* Pseudomonas aeruginosa PAO1: PA1188

[Cross-references]
* COG: COG1804
* GO: 0008111

[References]
* Ferdinandusse S et al. Mutations in the gene encoding peroxisomal alpha-methylacyl-CoA racemase cause adult-onset sensory motor neuropathy. Nat Genet 24:188-91 (2000) doi:10.1038/72861
* Luo J et al. Alpha-methylacyl-CoA racemase: a new molecular marker for prostate cancer. Cancer Res 62:2220-6 (2002)
